Compound: 11beta,17beta-Dihydroxy-17alpha-methylandrosta-1,4-dien-3-one
KEGG compound C15287

Properties:
* Formula: C20H28O3
* Exact mass: 316.2038
* Mol weight: 316.43

Cross-references:
* PubChem: 17396284
* ChEBI: 79789
* NIKKAJI: J2.793.231B
